Organism: Homo sapiens
Source: HumanCyc (gene list; steps from MetaCyc)

Steps:
1. L-tyrosine + oxygen => dopaquinone + H2O (EC 1.14.18.1)
   enzyme: tyrosinase, encoded by TYR; cofactors: Cu2+; located in membrane; evidence: experimental, PMID 6814365. Note: Tyrosinases use molecular oxygen to catalyze two different enzymatic reactions, (i) the ortho-hydroxylation of monophenols to ortho-diphenols (monophenolase, cresolase acticity) and (ii) the oxidation of ortho-diphenols to ortho-quinones (diphenolase, catecholase activity) [PMID 10820445]. In addition, the human enzyme was shown to catalyze the oxidation of a different melanin intermediate, 5,6-dihydroxyindole-2-carboxylate [PMID 11171088]. The mammalian tyrosinase is a melanocyte-specific enzyme critical for the synthesis of melanin, which takes place in a post-Golgi compartment termed the melanosome. It converts L-tyrosine to L-dopa and L-dopa to dopaquinone. Tyrosinase has been purified from human skin [PMID 6814365]. A cDNA encoding the human tyrosinase gene has been cloned and sequenced [PMID 2823263], and the chromosomal gene has been sequenced and mapped to chromosome 11 (q14-q21) [PMID 3146546, 1903356]. Expression of the human tyrosinase precursor cDNA in mouse cells led to synthesis and expression of active tyrosinase, and to stable production of melanin. [PMID 2504160, 2499655]. Oculocutaneous albinism (OCA) types 1, 2 and 3 are caused by mutations in the genes encoding tyrosinase (HS01248), tyrosinase-related protein 1 (TYRP1; also known as TRP1 and gp75), and the P protein (OCA2), respectively [PMID 2120217, 10823941, 11858948]. The P protein modulates the processing and transport of tyrosinase [PMID 8366027]. Mutations in HS01248 can also cause autosomal recessive ocular albinism (AROA), a disorder that affects vision [PMID 7704033]
2. dopaquinone + L-cysteine => 5-S-cysteinyldopa (spontaneous)
3. 5-S-cysteinyldopa + dopaquinone => 5-S-cysteinyldopaquinone + L-dopa (spontaneous)
4. 5-S-cysteinyldopaquinone => 7-[(2S)-2-amino-2-carboxylatoethyl]-5-hydroxy-2H-1,4-benzothiazine-3-carboxylate + H2O + H+ (spontaneous)
5. 7-[(2S)-2-amino-2-carboxylatoethyl]-5-hydroxy-2H-1,4-benzothiazine-3-carboxylate + 8-[(2S)-2-amino-2-carboxylatoethyl]-5-hydroxy-2H-1,4-benzothiazine-3-carboxylate => pheomelanin
6. dopaquinone + L-cysteine => 2-S-cysteinyldopa (spontaneous)
   follows step 1
7. 2-S-cysteinyldopa + dopaquinone => 2-S-cysteinyldopaquinone + L-dopa (spontaneous)
8. 2-S-cysteinyldopaquinone => 8-[(2S)-2-amino-2-carboxylatoethyl]-5-hydroxy-2H-1,4-benzothiazine-3-carboxylate + H2O + H+ (spontaneous)

Genes (1): TYR

Pathway name: pheomelanin biosynthesis

Identifier: PWY-7917
Pathway class: Other Biosynthesis
Expected taxonomic range: Eukaryota
